# Fernenol
KEGG compound C16958

## Properties
- Formula: C30H50O
- Exact mass: 426.3862
- Mol weight: 426.7174

## Classification
- Lipids > PR  Prenol lipids > PR01 Isoprenoids > PR0106 C30 isoprenoids (triterpenes) > PR010620 Neohopane, fernane, adianane and filicane triterpenoids

## Cross-references
- CAS: 4966-00-1
- PubChem: 96023445
- ChEBI: 80823
- NIKKAJI: J12.772H
